MNXR169134: reaction in the MetaNetX namespace

Reaction: D-galactose + a beta-D-glucosylceramide = a beta-D-galactosyl-(1->4)-beta-D-glucosyl-(1<->1)-ceramide + H2O
Mass and charge balanced.
Compounds:
- D-galactose (MNXM1108176; chebi:4139), C6H12O6, charge 0, SMILES OC[C@H]1OC(O)[C@H](O)[C@@H](O)[C@H]1O
- a beta-D-glucosylceramide (MNXM55199; chebi:83264), C10H17NO8*2, charge 0, SMILES [*]C(=O)N[C@@H](CO[C@@H]1O[C@H](CO)[C@@H](O)[C@H](O)[C@H]1O)[C@@H]([*])O
- a beta-D-galactosyl-(1->4)-beta-D-glucosyl-(1<->1)-ceramide (MNXM732110; chebi:79208), C16H27NO13*2, charge 0, SMILES [*]C(=O)N[C@@H](CO[C@@H]1O[C@H](CO)[C@@H](O[C@@H]2O[C@H](CO)[C@H](O)[C@H](O)[C@H]2O)[C@H](O)[C@H]1O)[C@@H]([*])O
- H2O (WATER; mnx:WATER), H2O, charge 0, SMILES [H]O[H]

The same reaction in each source database:
- Rhea 48056: a beta-D-galactosyl-(1->4)-beta-D-glucosyl-(1<->1)-ceramide + H2O = a beta-D-glucosylceramide + D-galactose
